C1y-C2y:*-*:C1c+C1x+N1x-C1c+C1x+N2x; N1x-N2x:*-*:C1y+C8y-C2y+C8y
KEGG reaction class RC03327 (atom-type changes at the reaction centre, the different atoms and the matched atoms)

Substrate-product pairs
* Tetrahydrobiopterin / 7,8-Dihydrobiopterin
* 5,6,7,8-Tetrahydromonapterin / 7,8-Dihydromonapterin

Reactions
* 5,6,7,8-Tetrahydromonapterin + NADP+ <=> 7,8-Dihydromonapterin + NADPH + H+ (R11019)
* Tetrahydrobiopterin + NADP+ <=> 7,8-Dihydrobiopterin + NADPH + H+ (R11765)

Pathways
* Folate biosynthesis (rn00790)
* Metabolic pathways (rn01100)
* Biosynthesis of cofactors (rn01240)

Orthologs
* dihydrofolate reductase [EC:1.5.1.3] (K00287)
* pteridine reductase [EC:1.5.1.33] (K03793)
* dihydromonapterin reductase / dihydrofolate reductase [EC:1.5.1.50 1.5.1.3] (K13938)
